MAPK6: pathway-derived functional interactions
Reactome functional interaction network. Organism: Homo sapiens.

- MAPK6 acts on [catalysis] CDC42EP2, CDC42EP3, CDC42EP5, ELK1, ELK4, MAPKAPK2, MKNK1, MKNK2, NCOA3, RPS6KA2, RPS6KA6, SPI1, SPIC, STAT1, STAT3, STAT4, STAT5A, STAT5B, STAT6.
- MAPK6 is acted on by [activation, same complex, shared input] CDC14A, CDC14B.
- MAPK6 is acted on by [activation] XPO1.
- MAPK6 is acted on by [catalysis] ADRM1, CDK1, PAK1, PAK2, PAK3, PSMA1, PSMA2, PSMA3, PSMA4, PSMA5, PSMA6, PSMA7, PSMB1, PSMB2, PSMB3, PSMB4, PSMB5, PSMB6, PSMB7, PSMC1, PSMC2, PSMC3, PSMC4, PSMC5, PSMC6, PSMD1, PSMD11, PSMD12, PSMD13, PSMD14, PSMD2, PSMD3, PSMD6, PSMD7, PSMD8, SEM1.
- MAPK6 is functionally linked, without direction, to [same complex, shared input] CCND3, KALRN, MAPKAPK5, SEPTIN7.
- MAPK6 is functionally linked, without direction, to [shared input] RPS27A, UBA52, UBB, UBC.